Pathway: D-alanine biosynthesis
Organism: Staphylococcus aureus (strain COL)

Class: Amino-acid biosynthesis

Sub-pathway: D-alanine from L-alanine
Step 1 of 1: Alanine racemase 1, gene alr1 (SACOL2060), UniProt Q5HED1, EC 5.1.1.1
  L-alanine = D-alanine [RHEA:20249]
  Cofactors: pyridoxal 5'-phosphate
  Function: Catalyzes the interconversion of L-alanine and D-alanine. May also act on other amino acids.
  Evidence for the pathway: by sequence model
Step 1 of 1: Alanine racemase 2, gene alr2 (SACOL1434), UniProt Q5HG21, EC 5.1.1.1
  L-alanine = D-alanine [RHEA:20249]
  Cofactors: pyridoxal 5'-phosphate
  Function: Catalyzes the interconversion of L-alanine and D-alanine. May also act on other amino acids.
  Evidence for the pathway: by sequence model
